Regulon: HisR regulon
Organism: Staphylococcus epidermidis ATCC 12228
Source: RegPrecise 3
Regulator type: Transcription factor
Regulation mode: repressor
Size: 12 genes in 4 operons
Method: comparative genomics reconstruction; positions are relative to the first gene's start codon
Biological process: Histidine biosynthesis
Effector: Histidine
Regulator family: TrpR
Regulator locus tag: SE1592
Regulog: HisR - Staphylococcaceae

Regulated operons:
- yuiF-SA0805. Site: TACTTTAGTTCGATAGAGTG at -37 (score 4.9). Genes: yuiF (SE0637): Histidine permease; SA0805 (SE0638): putative esterase.
- SA0417. Site: CACTTTAGCGCTTTAAAGGG at -108 (score 5.6). Genes: SA0417 (SE2326): putative sodium-dependent transporter.
- hisZ-hisG-hisD-hisB-hisH-hisA-hisF-hisIE. Site: TACTTTAATGTATTATCGAA at -56 (score 3.9). Genes: hisZ (SE0270): ATP phosphoribosyltransferase regulatory subunit (EC 2.4.2.17); hisG (SE0271): ATP phosphoribosyltransferase catalytic subunit (EC 2.4.2.17); hisD (SE0272): Histidinol dehydrogenase (EC 1.1.1.23); hisB (SE0273): Imidazoleglycerol-phosphate dehydratase (EC 4.2.1.19); hisH (SE0274): Imidazole glycerol phosphate synthase amidotransferase subunit (EC 2.4.2.-); hisA (SE0275): Phosphoribosylformimino-5-aminoimidazole carboxamide ribotide isomerase (EC 5.3.1.16); hisF (SE0276): Imidazole glycerol phosphate synthase cyclase subunit (EC 4.1.3.-); hisIE (SE0277): Phosphoribosyl-AMP cyclohydrolase (EC 3.5.4.19) / Phosphoribosyl-ATP pyrophosphatase (EC 3.6.1.31).
- hisR. Site: CACTTTAACGAATTAGTAAG at -60 (score 5). Genes: hisR (SE1592): Predicted histidine repressor, TrpR family.
